Caption: Synthetic pathway for the preparation of Elemicin (4) and EMIE (6).
Paper: Antibacterial Mode of Action of the Daucus carota Essential Oil Active Compounds against Campylobacter jejuni and Efflux-Mediated Drug Resistance in Gram-Negative Bacteria. Dedieu Luc, et al. Molecules. 2020 Nov;25(22):5448. PMC7699865, S1
Pathway figure: Synthetic pathway for the preparation of Elemicin (4) and EMIE (6)
